Caption: Schematic diagram of the main structure of miRNA.
Paper: Diagnosis of Chronic Obstructive Pulmonary Disease and Regulatory Mechanism of miR-149-3p on Alveolar Inflammatory Factors and Expression of Surfactant Proteins A (SP-A) and D (SP-D) on Lung Surface Mediated by Wnt Pathway. Xiuli Zhang, et al. Comput Intell Neurosci. 2022;2022:7205016. PMC9019401, F1
Pathway figure: Diagnosis of Chronic Obstructive Pulmonary Disease and Regulatory Mechanism of miR-149-3p on Alveolar Inflammatory Factors and Expression of Surfactant Proteins A (SP-A) and D (SP-D) on Lung Surface Mediated by Wnt Pathway
